MNXR133087: reaction in the MetaNetX namespace

Reaction: 2,6-dimethoxyphenol + H2O2 = Acceptor + 2 H2O
Not balanced or not checked.
EC numbers: 1.11.1.14 (lignin peroxidase); 1.11.1.16 (versatile peroxidase); 1.11.2.1 (unspecific peroxygenase)

The same reaction in each source database:
- SABIO-RK 6970: H2O2 + 2,6-Dimethoxyphenol = 2 H2O + Oxidized donor
